Reaction: H2O + p-Nitrophenylmaltotrioside <-> p-Nitrophenol + Maltotriose (SABIO-RK)

Hordeum vulgare: alpha-amylase (EC 3.2.1.1). Source: Barley malt-alpha-amylase. Purification, action pattern, and subsite mapping of isozyme 1 and two members of the isozyme 2 subfamily using p-nitrophenylated maltooligosaccharide substrates (PMID 1390923).
  - H2O + p-Nitrophenylmaltotrioside => Maltotriose + p-Nitrophenol; tissue germ; pH 5.5, 30 °C; concentration(p-Nitrophenylmaltotrioside) 9e-05 M, concentration(unknown compound) 2.56e-06 M, Km(p-Nitrophenylmaltotrioside) 0.012 M, kcat/Km(p-Nitrophenylmaltotrioside) 886 mol^-1 s^-1, kcat 9.2 s^-1
  - p-Nitrophenylmaltotrioside + H2O => Maltotriose + p-Nitrophenol; tissue germ
  - H2O + p-Nitrophenylmaltotrioside => Maltotriose + p-Nitrophenol; tissue germ